MNXR199586: reaction in the MetaNetX namespace

Reaction: a 3-methyl-2-oxobutanoyl-[3-methyl-2-oxobutanoyl-carrier protein] (MNXM1562793) + H(+) (MNXM1) + NADPH (MNXM738702) = a (2R)-2-hydroxy-3-methylbutanoyl-[3-methyl-2-oxobutanoyl-carrier protein] (MNXM1563096) + NADP(+) (MNXM5)
Mass and charge balanced.

The same reaction in each source database:
- MetaCyc RXN-22850: a (2R)-2-hydroxy-3-methylbutanoyl-[3-methyl-2-oxobutanoyl-carrier protein] + NADP+ <= a 3-methyl-2-oxobutanoyl-[3-methyl-2-oxobutanoyl-carrier protein] + NADPH + H+
